MNXR95565: 1-octadecanoyl-sn-glycerol 3-phosphate O-acyltransferase (n-C18:0)

Reaction: Octadecanoyl-ACP (n-C18:0ACP) (MNXM3075) + 1-octadecanoyl-sn-glycero-3-phosphate (MNXM734212) = 3-(Phosphonooxy)-1,2-propanediyl dioctadecanoate (MNXM737489) + acyl carrier protein
Not balanced or not checked.
Compounds:
- Octadecanoyl-ACP (n-C18:0ACP) (MNXM3075; biggM:ocdcaACP), C29H55N2O8PS*, charge -1, SMILES [*]OP(=O)([O-])OCC(C)(C)C(O)C(=O)NCCC(=O)NCCSC(=O)CCCCCCCCCCCCCCCCC
- 1-octadecanoyl-sn-glycero-3-phosphate (MNXM734212; chebi:74565), C21H41O7P, charge -2, SMILES CCCCCCCCCCCCCCCCCC(=O)OC[C@@H](O)COP(=O)([O-])[O-]
- 3-(Phosphonooxy)-1,2-propanediyl dioctadecanoate (MNXM737489; chebi:176709), C39H77O8P, charge 0, SMILES CCCCCCCCCCCCCCCCCC(=O)OCC(COP(=O)(O)O)OC(=O)CCCCCCCCCCCCCCCCC
- acyl carrier protein (named as in the source reaction)
EC numbers: 2.3.1.51 (1-acylglycerol-3-phosphate O-acyltransferase)

The same reaction in each source database:
- BiGG AGPAT180 (1-octadecanoyl-sn-glycerol 3-phosphate O-acyltransferase (n-C18:0)): Acyl carrier protein + 1,2-dioctadecanoyl-sn-glycerol 3-phosphate = 1-octadecanoyl-sn-glycerol 3-phosphate + Octadecanoyl-ACP (n-C18:0ACP)
